EC 1.14.14.166: (S)-N-methylcanadine 1-hydroxylase

Other names: CYP82Y1
Class: Oxidoreductases (EC 1.-.-.-) > Acting on paired donors, with incorporation or reduction of molecular oxygen. The oxygen incorporated need not be derived from O2 (EC 1.14.-.-) > With reduced flavin or flavoprotein as one donor, and incorporation of one atom of oxygen (EC 1.14.14.-)
Reaction catalysed:
- (S)-cis-N-methylcanadine + reduced [NADPH--hemoprotein reductase] + O2 = (S)-1-hydroxy-N-methylcanadine + oxidized [NADPH--hemoprotein reductase] + H2O + H(+)
Rhea reactions: (S)-cis-N-methylcanadine + reduced [NADPH--hemoprotein reductase] + O2 = (S)-1-hydroxy-N-methylcanadine + oxidized [NADPH--hemoprotein reductase] + H2O + H(+) (RHEA:57376)
Comments:
- This cytochrome P450 (heme-thiolate) enzyme, characterized from the plant Papaver somniferum (opium poppy), participates in the biosynthesis of the isoquinoline alkaloid noscapine.
Cofactors recorded on its proteins: heme (1)
Pathways recorded on its proteins:
- Alkaloid biosynthesis (1)

Swiss-Prot proteins (1 in 1 organisms):
- Papaver somniferum (Opium poppy): CYP82Y1 (I3PLR1)
